RHEA:82519: 5,7-dibromo-indole-3-carbonitrile + 2,3,5-tribromoindole + 2 reduced [2Fe-2S]-[ferredoxin] + O2 + 2 H(+) = aetokthonotoxin + 2 oxidized [2Fe-2S]-[ferredoxin] + 2 H2O

Left side:
- 5,7-dibromo-indole-3-carbonitrile: CHEBI:231979; formula C9H4Br2N2, charge 0; SMILES N#Cc1c[nH]c2c(Br)cc(Br)cc12
- 2,3,5-tribromoindole: CHEBI:232363; formula C8H4Br3N, charge 0; SMILES Brc1ccc2[nH]c(Br)c(Br)c2c1
- O2 [dioxygen]: CHEBI:15379; formula O2, charge 0; SMILES O=O
- 2 x reduced [2Fe-2S]-[ferredoxin]: GENERIC:10001; reactive part [2Fe-2S](1+) (CHEBI:33738)
- 2 x H(+) [hydron]: CHEBI:15378; formula H, charge 1; SMILES [H+]
Right side:
- aetokthonotoxin: CHEBI:167886; formula C17H6Br5N3, charge 0; SMILES N#Cc1c(-n2c(Br)c(Br)c3cc(Br)ccc32)[nH]c2c(Br)cc(Br)cc12
- 2 x oxidized [2Fe-2S]-[ferredoxin]: GENERIC:10000; reactive part [2Fe-2S](2+) (CHEBI:33737)
- 2 x H2O [water]: CHEBI:15377; formula H2O, charge 0; SMILES O
Reaction SMILES (left to right): N#CC1=CNC2=C1C=C(Br)C=C2Br.BrC1=CC2=C(C=C1)NC(Br)=C2Br.S1[Fe]S[Fe+]1.S1[Fe]S[Fe+]1.O=O.[H+].[H+]>>N#C/C1=C(\N2C(Br)=C(Br)C3=C2C=CC(Br)=C3)NC2=C(Br)C=C(Br)C=C21.S1[Fe+]S[Fe+]1.S1[Fe+]S[Fe+]1.[H]O[H].[H]O[H]
Status: approved, chemically balanced.

Enzymes curated in Swiss-Prot (1 proteins, 1 organisms):
- Aetokthonos hydrillicola (strain Thurmond2011): aetB, Aetokthonotoxin synthase (A0A861B5L6; physiological direction left-to-right; experimental; PMID:35142504)

Literature: PMID:35142504
